thioredoxin pathway

Organism: Mycoplasma genitalium G37
Source: MgenCyc 16.0

Identifier: THIOREDOX_PWY
Pathway class: Pathway
